Pathway figure: Differential response of normal and tumor cells to metabolic stress
Paper: Metabolic catastrophe as a means to cancer cell death. Shengkan Jin, et al. J Cell Sci. ;120(Pt 3):379-383. PMC2857576, F2

Caption: Differential response of normal and tumor cells to metabolic stress. Normal cells regulate cell growth in response to nutrient availability by modulating the activity of the PI 3-kinase pathway, which through mTOR promotes cell growth and downregulates the catabolic process of autophagy. In periods of starvation, normal cells downregulate mTOR, which slows cell growth, while upregulating autophagy to allow adaptation to metabolic stress. In contrast, tumor cells frequently acquire mutations that constitutively activate the PI 3-kinase pathway that efficiently promotes cell growth in the presence of nutrients. In starvation conditions, however, tumor cells inefficiently adapt to metabolic stress through the failure to downregulate cell growth and upregulate autophagy, which can result in apoptotic or necrotic cell death though metabolic catastrophe.
